Adenosine monophosphate deaminase deficiency
Organism: Homo sapiens
Source: DisGeNet, disease

Members (2):
- AMPD1, AMPD3